an N-acyl-(4R)-4-hydroxysphinganine(in) = an N-acyl-(4R)-4-hydroxysphinganine(out)
Rhea reaction RHEA:86019

Left side:
- an N-acyl-(4R)-4-hydroxysphinganine [N-acylphytosphingosine] (inside): CHEBI:31998; formula C19H38NO4R, charge 0; SMILES *C(=O)N[C@@H](CO)[C@H](O)[C@H](O)CCCCCCCCCCCCCC
Right side:
- an N-acyl-(4R)-4-hydroxysphinganine [N-acylphytosphingosine] (outside): CHEBI:31998; formula C19H38NO4R, charge 0; SMILES *C(=O)N[C@@H](CO)[C@H](O)[C@H](O)CCCCCCCCCCCCCC
Reaction SMILES (left to right): *C(=O)N[C@@H](CO)[C@H](O)[C@H](O)CCCCCCCCCCCCCC>>*C(=O)N[C@@H](CO)[C@H](O)[C@H](O)CCCCCCCCCCCCCC
Status: approved, transport across a membrane, chemically balanced.
General form of 1 reaction(s):
- N-hexadecanoyl-(4R)-hydroxysphinganine(in) = N-hexadecanoyl-(4R)-hydroxysphinganine(out) (RHEA:86015)

Enzymes curated in Swiss-Prot (8 proteins, 8 organisms):
- Homo sapiens (Human): CERT1, Ceramide transfer protein (Q9Y5P4; experimental; PMID:15596449)
- Bos taurus (Bovine): CERT1, Ceramide transfer protein (Q9GKI7; by similarity)
- Cricetulus griseus (Chinese hamster) (Cricetulus barabensis griseus): CERT1, Ceramide transfer protein (Q6VVX2; by similarity)
- Danio rerio (Zebrafish) (Brachydanio rerio): cert1, Ceramide transfer protein (Q5M7Y0; by similarity)
- Mus musculus (Mouse): Cert1, Ceramide transfer protein (Q9EQG9; by similarity)
- Pongo abelii (Sumatran orangutan) (Pongo pygmaeus abelii): CERT1, Ceramide transfer protein (Q5R6M6; by similarity)
- Xenopus laevis (African clawed frog): cert1, Ceramide transfer protein (Q6NRZ4; by similarity)
- Xenopus tropicalis (Western clawed frog) (Silurana tropicalis): cert1, Ceramide transfer protein (Q6P3Q6; by similarity)

Literature: PMID:15596449
